Curated chemical-gene interactions, Comparative Toxicogenomics Database
Organism: Rattus norvegicus

Interactions in context:
- the compound inhibits the reaction [Sumatriptan results in decreased expression of CALCA mRNA] (PMID 14715155)

Compound: 3-(3-(dimethylamino)propyl)-4-hydroxy-N-(4-(4-pyridinyl)phenyl)benzamide (MeSH C103477)
